Regulator: LIN54 (lin-54 DREAM MuvB core complex component)
Species: Homo sapiens
Database: CollecTRI2
Regulator class: DNA-binding transcription factor
Content: signed links from curated resources and from text mining of abstracts (ExTRI2); counts in brackets are statements of an increase or a decrease

Repressed targets (1):
- CCNB1 (cyclin B1): ExTRI2; PMID 37426130

Targets with no sign in the literature, given a positive sign by the database's default rules (1):
- CDK1 (cyclin dependent kinase 1): ExTRI2; PMID 19725879
